MNXR184008: reaction in the MetaNetX namespace

Reaction: L-1-phosphatidyl-inositols (MNXM1105988) + CPD3DJ-82 (MNXM507086) = DIACYLGLYCEROL (MNXM1108365) + an N-acylsphinganine-(1D-myo-inositol) (MNXM97257)
Not balanced or not checked.
Compounds:
- L-1-phosphatidyl-inositols (MNXM1105988; seedM:cpd27343), C11H16O13P*2, charge -1, SMILES [*]C(=O)OC[C@H](COP(=O)([O-])O[C@@H]1[C@H](O)[C@H](O)[C@@H](O)[C@H](O)[C@H]1O)OC([*])=O
- CPD3DJ-82 (MNXM507086; seedM:cpd26597), C19H38NO3*, charge 0, SMILES [*]C(=O)N[C@@H](CO)[C@H](O)CCCCCCCCCCCCCCC
- DIACYLGLYCEROL (MNXM1108365; seedM:cpd26855), C5H6O5*2, charge 0, SMILES [*]C(=O)OCC(CO)OC([*])=O
- an N-acylsphinganine-(1D-myo-inositol) (MNXM97257; chebi:64941), C25H48NO11P*, charge -1, SMILES [*]C(=O)N[C@@H](COP(=O)([O-])O[C@@H]1[C@H](O)[C@H](O)[C@@H](O)[C@H](O)[C@H]1O)[C@H](O)CCCCCCCCCCCCCCC

The same reaction in each source database:
- ModelSEED rxn41363: CPD3DJ-82 + L-1-phosphatidyl-inositols = DIACYLGLYCEROL + Inositolphosphoryl-Ceramides
